Drug: Nifuratel (USAN)
KEGG drug D01050
Also called: Macmiror (TN)

## Properties
Formula: C10H11N3O5S
Exact mass: 285.0419
Mol weight: 285.28

## Efficacy
Antibacterial, Antifungal, Antiprotozoal (trichomonas)

## Class
Antibacterial
DG01553  5-Nitrofuran antibacterial
Antifungal
DG01555  5-Nitrofuran antifungal
Antiparasitic
DG01554  5-Nitrofuran antiprotozoal

## Classification
Anatomical Therapeutic Chemical (ATC) classification > G GENITO URINARY SYSTEM AND SEX HORMONES > G01 GYNECOLOGICAL ANTIINFECTIVES AND ANTISEPTICS > G01A ANTIINFECTIVES AND ANTISEPTICS, EXCL. COMBINATIONS WITH CORTICOSTEROIDS > G01AX Other antiinfectives and antiseptics > G01AX05 Nifuratel
Drug groups > Antibacterial > DG01553  5-Nitrofuran antibacterial
Drug groups > Antifungal > DG01555  5-Nitrofuran antifungal
Drug groups > Antiparasitic > DG01554  5-Nitrofuran antiprotozoal
Antimicrobials > Antibacterials > Bactericidal action > 5-Nitrofurans

## Comment
Nitrofuran derivative
ATC code: G01AX05

## Cross-references
CAS: 4936-47-4
PubChem: 7848113
LigandBox: D01050
NIKKAJI: J8.785H
